Analysis of triacylglycerol and fatty acid synthesis pathways and gene expression levels at different stages of seed development
Identification and expression profiling of the CoDof genes involved in fatty acid/lipid biosynthesis of tetraploid Camellia oleifera
. Guang Zhao, et al. Front Plant Sci. 2025;16(NA). PMC12183095, F6

Analysis of triacylglycerol and fatty acid synthesis pathways and gene expression levels at different stages of seed development. (A) The triacylglycerol synthesis pathway of COL-tetra and gene expression analysis at different stages of seed development; (B) The fatty acid synthesis pathway of COL-tetra and gene expression analysis at different seed development stages

Candidate Homo sapiens genes, from OCR of the figure and alias matching: CA2, SLC25A20, NDUFAB1, CPAT1, MCAT, OXSM, HSD17B8, DGAT1, POLR3A, ELDR, PIKFYVE, ACSL1, FANCD2
